Reaction: umbelliferone + CoA = (E)-2,4-dihydroxycinnamoyl-CoA
Mass and charge balanced.
Compounds:
- umbelliferone (MNXM2293; chebi:27510), C9H6O3, charge 0, SMILES O=C1C=CC2=CC=C(O)C=C2O1
- CoA (MNXM727276; chebi:57287), C21H32N7O16P3S, charge -4, SMILES CC(C)(COP(=O)([O-])OP(=O)([O-])OC[C@H]1O[C@@H](N2C=NC3=C2N=CN=C3N)[C@H](O)[C@@H]1OP(=O)([O-])[O-])[C@@H](O)C(=O)NCCC(=O)NCCS
- (E)-2,4-dihydroxycinnamoyl-CoA (MNXM9765; chebi:142398), C30H38N7O19P3S, charge -4, SMILES CC(C)(COP(=O)([O-])OP(=O)([O-])OC[C@H]1O[C@@H](N2C=NC3=C2N=CN=C3N)[C@H](O)[C@@H]1OP(=O)([O-])[O-])[C@@H](O)C(=O)NCCC(=O)NCCSC(=O)/C=C/C1=C(O)C=C(O)C=C1

The same reaction in each source database:
- KEGG: 2,4-Dihydroxycinnamoyl-CoA <=> Umbelliferone + CoA
- MetaCyc: 2,4-dihydroxycinnamoyl-CoA => umbelliferone + coenzyme A
- Rhea: (E)-2,4-dihydroxycinnamoyl-CoA = umbelliferone + CoA
- ModelSEED: 2,4-dihydroxycinnamoyl-CoA = CoA + Umbelliferone

Names: RXN-12965.c

Source identifiers: KEGG R12310, MetaCyc RXN-12965, Rhea 57872, ModelSEED rxn23278
MetaNetX MNXR117825
